Pathway: phosphatidylethanolamine biosynthesis
Organism: Escherichia coli O6:K15:H31 (strain 536 / UPEC)

Class: Phospholipid metabolism

Sub-pathway: phosphatidylethanolamine from CDP-diacylglycerol
Step 2 of 2: Phosphatidylserine decarboxylase proenzyme, gene psd (ECP_4404), UniProt Q0T9N1, EC 4.1.1.65
  a 1,2-diacyl-sn-glycero-3-phospho-L-serine + H(+) = a 1,2-diacyl-sn-glycero-3-phosphoethanolamine + CO2 [RHEA:20828]
  Cofactors: pyruvate
  Location: Cell membrane; Peripheral membrane protein
  Evidence for the pathway: by sequence model
